Swainston2016 - Reconstruction of human metabolic network (Recon 2.2) (BioModels MODEL1603150001): Cysteine Metabolism
Organism: Homo sapiens
2 reactions and 3 genes.

1. L-Cysteine L-homocysteine-lyase (deaminating) Cysteine metabolism EC:4.4.1.1 (r0193)
   water + L-cysteine <=> ammonium + proton + pyruvate + hydrosulfide  (cytoplasm)
   Genes: CTH [HGNC:2501]
   Evidence: PMID 10212249, 629532

2. 3-Mercaptopyruvate:cyanide sulfurtransferase Cysteine metabolism EC:2.8.1.2 (r0595)
   proton + hydrogensulfite + 3-mercaptopyruvate => pyruvate + hydroxidodioxidosulfidosulfate(1-)  (cytoplasm)
   Genes: TST [HGNC:12388] or MPST [HGNC:7223]
   Evidence: PMID 1953758, 851908